acetaminophen-cysteine conjugate
Mus musculus, Comparative Toxicogenomics Database, MeSH C043967

Effects on cell and tissue processes:
- [Acetaminophen results in increased peptidyl-cysteine modification] which results in increased abundance of acetaminophen-cysteine conjugate, in Liver (PMID 27002509, 29325178)
- OGT gene mutant form inhibits the reaction [[Acetaminophen results in increased peptidyl-cysteine modification] which results in increased abundance of acetaminophen-cysteine conjugate], in Liver (PMID 29325178)
- [Acetaminophen affects response to paracetamol] which results in increased abundance of acetaminophen-cysteine conjugate, in Liver (PMID 29739258)
- Fomepizole inhibits the reaction [[Acetaminophen affects response to paracetamol] which results in increased abundance of acetaminophen-cysteine conjugate], in Liver (PMID 29739258)
